iIS312_Epimastigote: Proline Metabolism
Organism: Trypanosoma cruzi Dm28c
4 reactions and 2 genes.

- L-Glutamate 5-semialdehyde + H2O + NADP+ → L-Glutamate + 2 H+ + NADPH in the mitochondria. D1 pyrroline 5 carboxylate dehydrogenase  mitochondrial (EC 1.5.1.12), encoded by TCDM_09940.
- L-Glutamate 5-semialdehyde ⇌ 1-Pyrroline-5-carboxylate + H2O + H+ in the mitochondria. L glutamate 5 semialdehyde dehydratase  reversible  mitochondrial, no gene assigned.
- 1-Pyrroline-5-carboxylate + 2 H2O + NAD+ → L-Glutamate + H+ + NADH in the mitochondria. 1 pyrroline 5 carboxylate dehydrogenase  mitochondrial (EC 1.5.1.12, 1.2.1.88), encoded by TCDM_09940.
- NAD+ + L-Proline → 1-Pyrroline-5-carboxylate + 2 H+ + NADH in the mitochondria. Proline oxidase  NAD   mitochondrial (EC 1.5.1.2, 1.5.99.8), encoded by TCDM_02525.

Genes: TCDM_09940, TCDM_02525